EC 3.4.21.B43: kallikrein 12 (BRENDA)
Reaction: proteolytic cleavage of polypeptides
Class: Hydrolases > Acting on peptide bonds (peptidases) > Serine endopeptidases
Synonyms: hK12, K12, kallikrein 12, kallikrein-related peptidase 12, KLK12, S01.020

Boeckmann, B.; Bairoch, A.; Apweiler, R.; Blatter, M.C.; Estreicher, A.; Gasteiger, E.; Martin M.J.; Michoud, K.; O'Donovan, C.; Phan, I.; Pilbout, S.; Schneider, M. The SWISS-PROT protein knowledgebase and its supplement TrEMBL (2003), Nucleic Acids Res., 31, 365-370.
Organisms: Homo sapiens
Protein: KLK12 (Q9UKR0)

Yousef, G.M.; Magklara, A.; Diamandis, E.P. KLK12 is a novel serine protease and a new member of the human kallikrein gene family-differential expression in breast cancer (2000), Genomics, 69, 331-341.
Organisms: Homo sapiens
Protein: KLK12 (Q9UKR0) (gene KLK12)
Reaction and mechanism: proteolytic cleavage of polypeptides (enzyme is a serine protease)
Natural substrates and products: hormonal reglation of enzyme expression, overview; polypeptide + H2O -> peptides (involved in posttranslational processing of polypeptide precursors)
Substrates and products: polypeptide + H2O -> peptides
Source tissue: brain (low content); breast (low content); breast (gene expression of the enzyme is down-regulated in breast cancer); colon; lung; no enzyme in heart, adrenal gland, spleen, placenta, skeletal muscle, testis, cerebellum, liver, spinal cord, kidney, and bone marrow; no enzyme in fetal liver and brain; prostate; salivary gland (highest content); small intestine (very low content); stomach; thymus; thyroid gland; trachea; uterus
Cloning: gene KLK12, formerly KLK5, DNA sequence determination and analysis, chromosome mapping to 19q13.3-13.4, splice variants identification, genomic organization

Shinmura, K.; Tao, H.; Yamada, H.; Kataoka, H.; Sanjar, R.; Wang, J.; Yoshimura, K.; Sugimura, H. Splice-site genetic polymorphism of the human kallikrein 12 (KLK12) gene correlates with no substantial expression of KLK12 protein having serine protease activity (2004), Hum. Mutat., 24, 273-274.
Organisms: Homo sapiens
Names used: hK12; kallikrein 12; KLK12

Luo, L.; Jiang, W. Inhibition profiles of human tissue kallikreins by serine protease inhibitors (2006), Biol. Chem., 387, 813-816.
Organisms: Homo sapiens
Inhibitors (-): alpha1-antitrypsin (less than 50% inhibition at 5fold molecular inhibitor excess); alpha2-antiplasmin; antithrombin-III (less than 50% inhibition at 5fold molecular inhibitor excess); C1 inhibitor; not inhibited by alpha1-antichymotrypsin, kallistatin, and plasminogen activator inhibitor-1; Protein C inhibitor
Names used: K12

Memari, N.; Jiang, W.; Diamandis, E.P.; Luo, L.Y. Enzymatic properties of human kallikrein-related peptidase 12 (KLK12) (2007), Biol. Chem., 388, 427-435.
Organisms: Homo sapiens
Substrates and products: alpha2-antiplasmin + H2O -> ?; Antithrombin III + H2O -> ?; C1 inhibitor + H2O -> ?; D-Val-Leu-Lys-thiobenzyl ester + H2O -> D-Val-Leu-Lys + thiobenzyl alcohol (100% activity); no cleavage is observed for tert-butyloxycarbonyl-QGR-7-amido-4-methylcoumarin, benzyloxycarbonyl-GGR-7-amido-4-methylcoumarin, L-Pro-Phe-Arg-7-amido-4-methylcoumarin, succinyl-AFK-7-amido-4-methylcoumarin, succinyl-AAPF-7-amido-4-methylcoumarin, succinyl-ALPF-7-amido-4-methylcoumarin, succinyl-LLVY-7-amido-4-methylcoumarin, L-Tyr-7-amido-4-methylcoumarin, and S2586; pro-KLK12 can undergo autoactivation; protein C inhibitor + H2O -> ?; tert-butyloxycarbonyl-DPR-7-amido-4-methylcoumarin + H2O -> tert-butyloxycarbonyl-DPR + 7-amino-4-methylcoumarin (55% activity compared to D-Val-Leu-Lys-thiobenzyl ester); tert-butyloxycarbonyl-FSR-7-amido-4-methylcoumarin + H2O -> tert-butyloxycarbonyl-FSR + 7-amino-4-methylcoumarin (13% activity compared to D-Val-Leu-Lys-thiobenzyl ester); tert-butyloxycarbonyl-QAR-7-amido-4-methylcoumarin + H2O -> tert-butyloxycarbonyl-QAR + 7-amino-4-methylcoumarin (98% activity compared to D-Val-Leu-Lys-thiobenzyl ester); tert-butyloxycarbonyl-VPR-7-amido-4-methylcoumarin + H2O -> tert-butyloxycarbonyl-VPR + 7-amino-4-methylcoumarin (85% activity compared to D-Val-Leu-Lys-thiobenzyl ester)
Metals and ions: Ca2+ (compared to the absence of calcium, a 2fold, 2.5fold, and 3fold increase in activity could be obtained by adding Ca2+ concentration of 0.1, 1, and 10 mM, respectively, however, it is not increased further by higher concentrations of Ca2+)
Inhibitors (-): 3,4-dichloroisocoumarin (strong inhibitor at 0.25 mM); Aprotinin (weak inhibition at 0.02 mM); benzamidine (strong inhibitor at 5 mM); no inhibition is observed for soybean trypsin inhibitor at concentrations up to 500 nM, alpha1-antichymotrypsin, kallistatin, plasminogen activator inhibitor-1, and alpha2-macroglobulin; NaCl (activity is reduced by approximately 30% in the presence of 0.8 M NaCl); Zn2+ (10 mM Zn2+ is sufficient to inhibit 50% of the KLK12 enzyme activity, more than 95% suppression can be achieved by 0.2 mM Zn2+)
IC50: 0.011 mM for 3,4-dichloroisocoumarin; 0.28 mM for benzamidine
KM: 0.0294 mM for D-Val-Leu-Lys-thiobenzyl ester (in 0.1 M Tris, 10 mM CaCl2, 0.15 M NaCl, pH 8.0, at 37°C); 0.0686 mM for tert-butyloxycarbonyl-QAR-7-amido-4-methylcoumarin (in 0.1 M Tris, 10 mM CaCl2, 0.15 M NaCl, pH 8.0, at 37°C); 0.2 mM for tert-butyloxycarbonyl-VPR-7-amido-4-methylcoumarin (in 0.1 M Tris, 10 mM CaCl2, 0.15 M NaCl, pH 8.0, at 37°C); 0.35 mM for tert-butyloxycarbonyl-DPR-7-amido-4-methylcoumarin (in 0.1 M Tris, 10 mM CaCl2, 0.15 M NaCl, pH 8.0, at 37°C); 0.565 mM for tert-butyloxycarbonyl-FSR-7-amido-4-methylcoumarin (in 0.1 M Tris, 10 mM CaCl2, 0.15 M NaCl, pH 8.0, at 37°C)
kcat: 0.017 s-1 for tert-butyloxycarbonyl-DPR-7-amido-4-methylcoumarin (in 0.1 M Tris, 10 mM CaCl2, 0.15 M NaCl, pH 8.0, at 37°C); 0.052-2.1 s-1 for tert-butyloxycarbonyl-FSR-7-amido-4-methylcoumarin (in 0.1 M Tris, 10 mM CaCl2, 0.15 M NaCl, pH 8.0, at 37°C); 0.97 s-1 for tert-butyloxycarbonyl-QAR-7-amido-4-methylcoumarin (in 0.1 M Tris, 10 mM CaCl2, 0.15 M NaCl, pH 8.0, at 37°C); 8.1 s-1 for tert-butyloxycarbonyl-VPR-7-amido-4-methylcoumarin (in 0.1 M Tris, 10 mM CaCl2, 0.15 M NaCl, pH 8.0, at 37°C); 10.06 s-1 for tert-butyloxycarbonyl-FSR-7-amido-4-methylcoumarin (in 0.1 M Tris, 10 mM CaCl2, 0.15 M NaCl, pH 8.0, at 37°C); 12.42 s-1 for D-Val-Leu-Lys-thiobenzyl ester (in 0.1 M Tris, 10 mM CaCl2, 0.15 M NaCl, pH 8.0, at 37°C); 17.26 s-1 for tert-butyloxycarbonyl-QAR-7-amido-4-methylcoumarin (in 0.1 M Tris, 10 mM CaCl2, 0.15 M NaCl, pH 8.0, at 37°C); 25.81 s-1 for tert-butyloxycarbonyl-VPR-7-amido-4-methylcoumarin (in 0.1 M Tris, 10 mM CaCl2, 0.15 M NaCl, pH 8.0, at 37°C); 32.65 s-1 for tert-butyloxycarbonyl-DPR-7-amido-4-methylcoumarin (in 0.1 M Tris, 10 mM CaCl2, 0.15 M NaCl, pH 8.0, at 37°C)
Molecular weight: 38000 Da (SDS-PAGE)
pH optimum: 7.5-8
pH stability: 5-7 (when the pH is decreased to less than 5.0, KLK12 enzyme activity becomes undetectable, KLK12 activity is very sensitive to pH changes in the range 6.5-7.0 (within this range, a decrease of 0.5 pH units results in a more than 60% reduction in activity))
Storage: 37°C, 12.5 mM MES, 75 mM NaCl, after 16 h, 24 h, 48 h, and 72 h only 50%, 35%, 20%, and 10% of the initial activity is detected; 37°C, in the presence of 10-20% glycerol and 0.05% Brij-35, 72 h, 10% loss of activity
Organic solvents: Brij-35 (adding 10-20% glycerol and 0.05% Brij-35 to the KLK12 autoactivation mixture can slow down activation); Glycerol (adding 10-20% glycerol and 0.05% Brij-35 to the KLK12 autoactivation mixture can slow down activation)
Cloning: expressed in NS0 myeloma cell line
Purification: affinity chromatography and gel filtration
Names used: kallikrein-related peptidase 12; KLK12

Shaw, J.L.; Diamandis, E.P. Distribution of 15 human kallikreins in tissues and biological fluids (2007), Clin. Chem., 53, 1423-1432.
Organisms: Homo sapiens
Protein: KLK12 (Q9UKR0)
Source tissue: bone; bone marrow; breast cancer cell; cervicovaginal fluid; colon; milk; not detected in brain, heart, kidney, liver, muscle, ovary, skin, spinal cord, spleen, and tonsil; saliva; stomach; urine
Names used: KLK12

Memari, N.; Diamandis, E.P.; Earle, T.; Campbell, A.; Van Dekken, H.; Van der Kwast, T.H. Human kallikrein-related peptidase 12: antibody generation and immunohistochemical localization in prostatic tissues (2007), Prostate, 67, 1465-1474.
Organisms: Homo sapiens
Protein: KLK12 (Q9UKR0)
Source tissue: prostate gland
Molecular weight: 24500 Da (predicted from amino acid sequence); 28000 Da (SDS-PAGE, tagged enzyme)
Cloning: expressed in Escherichia coli strain BL21(DE3)
Purification: Ni-NTA agarose column chromatography and reversed-phase high performance liquid chromatography
Names used: kallikrein-related peptidase 12; KLK12

Guillon-Munos, A.; Oikonomopoulou, K.; Michel, N.; Smith, C.R.; Petit-Courty, A.; Canepa, S.; Reverdiau, P.; Heuze-Vourch, N.; Diamandis, E.P.; Courty, Y. Kallikrein-related peptidase 12 hydrolyzes matricellular proteins of the CCN family and modifies interactions of CCN1 and CCN5 with growth factors (2011), J. Biol. Chem., 286, 25505-25518.
Organisms: Homo sapiens
Protein: KLK12 (Q9UKR0)
Natural substrates and products: CCN1 protein + H2O -> ? (i.e. (cyr61,ctgf, nov), the main cleavage site is localized in the hinge region between the first and second half of the recombinant protein at Lys88-Gly89, Lys208-Arg209, Arg218-Ile219, Lys291-Lys292, and Lys345-Asn346); CCN2 protein + H2O -> ?; CCN3 protein + H2O -> ?; CCN4 protein + H2O -> ?; CCN5 protein + H2O -> ? (cleavage site is at Arg215-Val216); CCN6 protein + H2O -> ?; active KLK12 possesses trypsin-like activity, targeting peptide bonds featuring either arginine or lysine at their P1 position
Activators (+): the activity of KLK12 can be tightly regulated by autodegradation, by interaction with zinc ions, and by covalent complex formation with alpha2-antiplasmin
Function: physiological function (fragmentation of CCN1 or CCN5 by KLK12 prevents vascular endothelial growth factor165 binding, whereas it also triggers the release of intact vascular endothelial growth factor and bone morphogenetic protein 2 from the CCN protein complexes. The KLK12-mediated release of transforming growth factor-beta1 and fibroblast growth factor-2 is concentration-dependent. KLK12 may indirectly regulate the bioavailability and activity of several growth factors through processing of their CCN binding partners)
Expression: up-regulated (KLK12 expression is increased in lung tumor)
Source tissue: bone; bone marrow; colon; lung; lung cancer cell; prostate; salivary gland; stomach; trachea
Subunits: x * 24500, calculated from amino acid sequence
Molecular weight: 24500 Da (x * 24500, calculated from amino acid sequence)
Names used: kallikrein-related peptidase 12; KLK12

Kryza, T.; Lalmanach, G.; Lavergne, M.; Lecaille, F.; Reverdiau, P.; Courty, Y.; Heuze-Vourch, N. Pro-angiogenic effect of human kallikrein-related peptidase 12 (KLK12) in lung endothelial cells does not depend on kinin-mediated activation of B2 receptor (2013), Biol. Chem., 394, 385-391.
Organisms: Homo sapiens
Protein: KLK12 (Q9UKR0) (gene KLK12)
Substrates and products: Abz-ISLMKYRPPGF-(3-NO2)-Tyr + H2O -> ? (very low activity); Abz-SPFRSSR-(3-NO2)-Tyr + H2O -> ? (low activity); high molecular weight kininogen + H2O -> ? (proteolysis pattern, overview. Release of bradykinin, a fragment containing the C-terminal end of kinins. The kininogenase activity of the enzyme is poor due to the resistance of hydrolysis of the K-R bond on the N-terminal side of the bradykinin sequence in the kininogen)
Metals and ions: Ca2+ (required)
Function: physiological function (proangiogenic activity of the enzyme in lung endothelial cells. The enzyme may interfere with kininostatin-related antiangiogenic activity by cleaving the D5 domain)
Source tissue: endothelial cell; lung (lung endothelial microvascular cells)
pH optimum: 7.5 (assay at)
Temperature optimum: 37 °C (assay at)
Names used: kallikrein-related peptidase 12; KLK12

Kryza, T.; Achard, C.; Parent, C.; Marchand-Adam, S.; Guillon-Munos, A.; Iochmann, S.; Korkmaz, B.; Respaud, R.; Courty, Y.; Heuze-Vourch, N. Angiogenesis stimulated by human kallikrein-related peptidase 12 acting via a platelet-derived growth factor B-dependent paracrine pathway (2014), FASEB J., 28, 740-751.
Organisms: Homo sapiens
Protein: KLK12 (Q9UKR0)
Natural substrates and products: platelet-derived growth factor B precursor + H2O -> mature platelet-derived growth factor B + ? (membrane bound zymogen; product: soluble mature paracrine factor)
Substrates and products: Boc-VPR-7-amido-4-methylcoumarin + H2O -> Boc-VPR + 7-amino-4-methylcoumarin; platelet-derived growth factor B precursor + H2O -> mature platelet-derived growth factor B + ? (membrane bound zymogen; product: soluble mature protein)
Metals and ions: Ca2+ (required)
KM: enzyme reaction kinetics, overview
Function: metabolism (PDGF-B is probably one of the molecules linking the interaction between enzyme-induced endothelial cells and fibroblasts. Expression of both KLK12 and PDGFB genes is regulated by hypoxia in the lung tumor microenvironment); KLK12 is a trypsin-like kallikrein-related peptidase that is abundant in a variety of human tissues; physiological function (the enzyme induces the formation of pulmonary endothelial cell tubule-like structures. The enzyme converts the extracellular matrix- or membrane-bound precursor of platelet-derived growth factor B (PDGF-B) into a soluble active form. Both PDGF-B and vascular endothelial growth factor A (VEGF-A) take part in the induction of angiogenesis by enzyme KLK12 in a coculture model of angiogenesis that mimics endothelial tubule formation. Release of mature PDGF-B by enzyme KLK12 leads to the fibroblast-mediated secretion of VEGF-A, which stimulates endothelial cell differentiation and the formation of capillary tube-like structures. PDGF-B signaling ultimately results in cell growth, migration, and protection against apoptosis, overview)
Expression: Expression of both KLK12 and PDGFB genes is regulated by hypoxia in the lung tumor microenvironment
Source tissue: BEAS-2B cell; endothelial cell; epithelial cell; fibroblast; lung; KLK12 is a trypsin-like kallikrein-related peptidase that is abundant in a variety of human tissues; NCI-H1838 cell; NCI-H23 cell; NCI-H460 cell; NCI-H520 cell; NCI-H522 cell
Post-translational modification: proteolytic modification (activation of the proform of the enzyme, pro-KLK12)
pH optimum: 7.5 (assay at)
Temperature optimum: 37 °C (assay at)
Names used: kallikrein-related peptidase 12; KLK12

Hamilton, B.S.; Whittaker, G.R. Cleavage activation of human-adapted influenza virus subtypes by kallikrein-related peptidases 5 and 12 (2013), J. Biol. Chem., 288, 17399-17407.
Organisms: Homo sapiens
Protein: KLK12 (Q9UKR0)
Natural substrates and products: influenza hemagglutinin precursor + H2O -> mature influenza hemagglutinin + ? (the enzyme shows a preference for the H1 and H2 subtypes, the amino acids neighboring the arginine cleavage site affect cleavage efficiency)
Substrates and products: influenza hemagglutinin precursor + H2O -> mature influenza hemagglutinin + ? (the enzyme shows a preference for the H1 and H2 subtypes, essentially no cleavage of the H3 subtype, the amino acids neighboring the arginine cleavage site affect cleavage efficiency)
Function: physiological function (cleavage of the influenza hemagglutinin precursor by host proteases, e.g. kallikrein-related peptidase 12, is a critical step in the virus life cycle. Cleavage activation of influenza hemagglutinin enables fusion with the host endosome, allowing for release of the viral genome into the host cel)
Localisation: extracellular (the enzyme is secreted)
Source tissue: determination of enzyme content in nasal wash sample: about 0.000012 mg/ml; respiratory system
pH optimum: 7.5 (assay at)
Temperature optimum: 37 °C (assay at)
Names used: kallikrein-related peptidase 12

Talieri, M.; Devetzi, M.; Scorilas, A.; Pappa, E.; Tsapralis, N.; Missitzis, I.; Ardavanis, A. Human kallikrein-related peptidase 12 (KLK12) splice variants expression in breast cancer and their clinical impact (2012), Tumour Biol., 33, 1075-1084.
Organisms: Homo sapiens
Protein: KLK12 (Q9UKR0)
Function: physiological function (expression profile of the splice variants KLK12sv3 and KLK12sv1/KLK12sv2 of kallikrein-related peptidase 12 in breast cancer patients and their clinical significance, overview. Positive KLK12sv3 expression is associated with longer patient disease-free survival and higher progesterone receptor concentration. KLK12sv1/KLK12sv2 expression is statistically associated with KLK12sv3 expression)
Source tissue: breast cancer cell (enzyme splice variant KLK12sv3 is more frequently expressed in tumors of lower grade, early patient TNM stage, and smaller tumor size, overview)
Cloning: the gene is located on chromosome 19q13.4, splice variants KLK12sv3 and KLK12sv1/KLK12sv2 in breast cancer cells by quantitative real-time PCR as well as semi-quantitative PCR expression analysis
Application: diagnostics (enzyme splice variant KLK12sv3 can be regarded as a marker of good prognosis in breast cancer)
Names used: kallikrein-related peptidase 12; KLK12

Adamopoulos, P.G.; Kontos, C.K.; Scorilas, A. Novel splice variants of the human kallikrein-related peptidases 11 (KLK11) and 12 (KLK12), unraveled by next-generation sequencing technology (2018), Biol. Chem., 399, 1065-1071 .
Organisms: Homo sapiens
Protein: KLK12 (Q9UKR0)
Cloning: molecular cloning of four novel splice variants of the human KLK12 gene, discovered by combining 3' rapid amplification of cDNA ends (3' RACE), NGS technology, advanced bioinformatic analysis, and Sanger sequencing
Application: diagnostics (KLK12 splice variants represent potential cancer biomarkers)
Names used: KLK12

Sabir, N.; Hussain, T.; Liao, Y.; Wang, J.; Song, Y.; Shahid, M.; Cheng, G.; Mangi, M.H.; Yao, J.; Yang, L.; Zhao, D.; Zhou, X. Kallikrein 12 regulates innate resistance of murine macrophages against Mycobacterium bovis infection by modulating autophagy and apoptosis (2019), Cells, 8, 415 .
Organisms: Mus musculus
Function: malfunction (knockdown of KLK12 results in a significant downregulation of autophagy and apoptosis in Mycobacterium bovis infected bone marrow derived macrophages); physiological function (the enzyme regulates innate resistance of murine macrophages against Mycobacterium bovis infection by modulating autophagy and apoptosis)
Expression: up-regulated (upregulation of KLK12 in Mycobacterium bovis infected murine macrophages plays a substantial role in the protective immune response regulation by modulating autophagy, apoptosis and pro-inflammatory pathways)
Names used: KLK12

Papachristopoulou, G.; Tsapralis, N.; Michaelidou, K.; Ardavanis-Loukeris, G.; Griniatsos, I.; Scorilas, A.; Talieri, M. Human kallikrein-related peptidase 12 (KLK12) splice variants discriminate benign from cancerous breast tumors (2018), Clin. Biochem., 58, 78-85 .
Organisms: Homo sapiens
Protein: KLK12 (Q9UKR0)
Function: physiological function (implicated in the cancer progression)
Source tissue: breast adenocarcinoma cell (discriminative value of KLK12sv1/2 and KLK12sv3 splive varients between benign and malignant breast tumors)
Application: diagnostics (kallikrein 12 splice variants discriminate benign from cancerous breast tumors)
Names used: KLK12

Kryza, T.; Parent, C.; Pardessus, J.; Petit, A.; Burlaud-Gaillard, J.; Reverdiau, P.; Iochmann, S.; Labas, V.; Courty, Y.; Heuze-Vourch, N. Human kallikrein-related peptidase 12 stimulates endothelial cell migration by remodeling the fibronectin matrix (2018), Sci. Rep., 8, 6331 .
Organisms: Homo sapiens
Protein: KLK12 (Q9UKR0)
Natural substrates and products: Fibronectin + H2O -> ? (the enzyme cleaves the human extracellular matrix proteins fibronectin and tenascin, both of which are involved in the regulation of endothelial cell adhesion and migration. KLK12-mediated fibronectin proteolysis antagonizes fibronectin polymerization and fibronectin fibril formation by endothelial cells, leading to an increase in cell migration); tenascin + H2O -> ? (the enzyme cleaves the human extracellular matrix proteins fibronectin and tenascin, both of which are involved in the regulation of endothelial cell adhesion and migration)
Substrates and products: Abz-GMQWLKTQGN-(3-NO2-Tyr) + H2O -> ?; Fibronectin + H2O -> ?; Abz-GPFTDVRAAVY-(3-NO2-Tyr) is not efficiently hydrolyzed; tenascin + H2O -> ?
KM: 0.012 mM for Abz-GMQWLKTQGN-(3-NO2-Tyr) (37°C, pH 7.5)
kcat: 2.45 s-1 for Abz-GMQWLKTQGN-(3-NO2-Tyr) (37°C, pH 7.5)
Function: physiological function (the enzyme stimulates endothelial cell migration by remodeling the fibronectin matrix)
pH optimum: 7.5 (assay at)
Temperature optimum: 37 °C (assay at)
Names used: KLK12